CDK9 (cyclin-dependent kinase 9)
Signalling relations curated in SPIKE. Organism: Homo sapiens.

- Member of: CDKs (family); P-TEFb(Cyclin T1:Cdk9) complex (complex); P-TEFb complex (complex)
- Downstream: CDK9 activates (+) RB1 by phosphorylation [Simone 2002, PMID 12037672]
- Downstream: CDK9 activates (+) RNA polymerase II by phosphorylation, acting on POLR2A [Johnson 2010, PMID 20932174]
- Interacts with: DHX30 (IP) [PMID 17255935]; HEXIM1 [PMID 18483487]; RBBP7 (IP) [PMID 17255935]; IL6ST [PMID 12386808]; LARP7 [PMID 18483487]; CCNT2 (IP) [PMID 9499409, 11282025]; HNRNPK [PMID 17643375]; CCNT1 [PMID 9491887]; AR [PMID 11266437]; NR2E3 (IP) [PMID 17255935]; TRIM28 [PMID 17643375]